SynGO synapse annotation of Rtn3
GO-CAM causal activity model. Organism: Mus musculus.
Rationale: The supplemental table S1 contains 1264 proteins identified in the PSD preparation (Synaptic junctional protein preparation). 13/10/2017 Pim - Listed as Reticulon 3, isoform 1 in Table S1. Experimental description: Briefly adult mouse brains (2-16 months, 20 animals, 10 g wet weight) were homogenized ... p. 915
Gene products: Rtn3

Annotated activities:
1. activity of Rtn3 [PMID 16452087]
   occurs in: synapse (part of brain) [PMID 16452087]